A mathematical model
Converted automatically from a diagram. The converter did not recognize some arrows, so a reaction below may stand for an inhibition or another kind of link.


Species
- AKT1: symbol species_0; initial 0; Ensembl ENSG00000142208
- PIK3CB: symbol species_1; initial 0; UniProt P42338 PIK3CB
- TNF-α signaling: symbol species_2; initial 0
- PIK3CD: symbol species_3; initial 0; UniProt O00329 PIK3CD
- ATP: symbol species_4; initial 0; CHEBI:30616
- PI-3 kinase I: symbol species_5; initial 0; EC 2.7.1.137
- cAMP: symbol species_6; initial 0; CHEBI:17489
- f6665: symbol species_7; initial 0
- PIK3CA: symbol species_8; initial 0; UniProt P42336 PIK3CA
- GRK1: symbol species_9; initial 0; UniProt Q15835 GRK1
- CMKLR1: symbol species_10; initial 0; Ensembl ENSG00000174600
- NFkB: symbol species_11; initial 0
- ADCY1: symbol species_12; initial 0; UniProt ENSG00000164742
- LTB4: symbol species_13; initial 0; CHEBI:15647
- RvD1: symbol species_14; initial 0; CHEBI:81564
- RvE1: symbol species_15; initial 0; CHEBI:81559
- ERK: symbol species_16; initial 0; GeneID 2048
- FPR2: symbol species_17; initial 0; Ensembl ENSG00000171049
- LTB4R: symbol species_18; initial 0; Ensembl ENSG00000213903
- PDK1: symbol species_19; initial 0; Ensembl ENSG00000152256
- mTORC2: symbol species_20; initial 0; UniProt P42345 MTOR
- PIK3CG: symbol species_21; initial 0; UniProt P48736 PIK3CG

Reactions
1. id576aacfc (biochemical reaction): CMKLR1 => GRK1
2. id1463f961 (catalysis): f6665 => mTORC2
3. idffa920da: LTB4 => LTB4R
   complete inhibitor: RvE1
4. id845c6f94 (biochemical reaction): ATP => cAMP
   catalyst: ADCY1
5. idb9526f92: LTB4 => AKT1
6. ida5578f28: ERK => TNF-α signaling
7. id97c0d7ab (biochemical reaction): FPR2 => PI-3 kinase I
8. id38c1dae7 (biochemical reaction): mTORC2 => AKT1
9. id40d6c6aa (biochemical reaction): GRK1 => ERK
10. id6233f607 (biochemical reaction): RvE1 => CMKLR1
11. f5b9b: AKT1 => TNF-α signaling
12. id56633a9c (biochemical reaction): f6665 => PDK1
13. iddbf249da (biochemical reaction): AKT1 => NFkB
14. id91a2c5fc (biochemical reaction): RvE1 => LTB4R
15. id3d8a56ba (biochemical reaction): RvD1 => FPR2
16. idb5a18be2: LTB4R => ADCY1

This is WP5191 (SBML model, repository egonw/lipidmaps-wp-curation).

Publication: PMID 23528855

Signaling pathway of Resolvin for resolution of inflammation in Polymorphonuclear Neutrophils and Acinar Cells.
[DataNode:b1633] Unknown attribute of node. Key: org.pathvisio.sbgn.class; value: simple chemical [STIMULATION:idb9526f92] Invalid interaction type. [CONVERSION:idd83fec19] Interaction edge is invalid (one end is not connected). [HeterodimerAssociationReaction:idffa920da] Reaction should contain at least 2 reactants. GraphId: idffa920da [Complex:aca16] Empty element is invalid